Pathway figure: Differentially regulated genes in Bacillus licheniformis (A) and Bacillus velezensis (B) under BCplus compared to Full P treatment
Paper: Strain-specific strategies underlie convergent phosphate solubilization in Bacillus. Stefanie Katharina Thaqi, et al. ISME Commun. 2025 Jan;5(1). PMC12676729, F6

Caption: Schematic representation of differentially regulated genes in Bacillus licheniformis (A) and Bacillus velezensis (B) under BCplus compared to Full P treatment. Gene expression was analyzed at 6 h (early) and 48 h (late) using RNA-seq. All genes shown were significantly upregulated under BCplus relative to Full P. Dashed arrows indicate inferred metabolic steps or regulatory interactions not directly captured at the transcriptional level. Bold italics highlight transcriptionally induced genes. Genes highlighted in light green were upregulated in both strains under BCplus, indicating shared responses. Abbreviations: BCplus, S enriched bone char fertilizer; G3P, glycerol-3-phosphate; NO, nitric oxide; SSA, succinate semialdehyde; Succ, succinate; Rib, riboflavin; Lum, lumazine; Trp, tryptophan; IAN, indole-3-acetonitrile; IAA, indole-3-acetic acid; Chor, chorismite; GABA, γ-aminobutyric acid; MoCo, molybdenum cofactor; PGP, plant-growth-promoting. (A) In B. licheniformis, early responses include nitrate respiration (narHIJ, nirD), nitric oxide detoxification (hmpA), and Pho-regulated enzyme secretion (tagBC). Upregulation of ric suggests Fe–S cluster stabilization. flgC expression indicates enhanced motility. At 48 h, sustained hmpA activity and GABA biosynthesis via gabT/gabD support pH regulation. ribA, ribD, and ribE drive riboflavin biosynthesis via GTP-derived intermediates, with PGP effects. (B) In B. velezensis, early BCplus responses involve P stravation (phoH), shikimate pathway (aroK, trpD), and indole compound biosynthesis (IAN, IAA). pyc-mediated oxaloacetate formation suggests increased organic acid production. MoCo biosynthesis (iscS, fdhD) and nitrate respiration (narGHJ) are supported by S and redox metabolism. At 48 h, upregulation of gabD suggests pH regulation, sulP indicates increased sulfate uptake, and the motility regulator degU along with downstream flagellar genes (fligW, flgK, flgL) suggests enhanced bacterial motility
